CPD-6262 (cpd24628) in ModelSEED biochemistry

formula C5H9N2O3RS, charge 0; SMILES *SC[C@H]([NH3+])C(=O)NCC(=O)[O-]

Synonyms: a (Cys-Gly)-S-conjugate; an (L-cysteinylglycine)-S-conjugate

MetaCyc CPD-6262

Formed in:
- H2O + S-Substituted-Glutathione <=> L-Glutamate + CPD-6262 (rxn24182, EC 3.4.19.9)
Consumed in:
- H2O + CPD-6262 <=> Glycine + S-Substituted-L-Cysteines (rxn24184, EC 3.4.11.2)